[protein]-with a C-terminal TM segment(out) + ATP + H2O = [protein]-with a C-terminal TM segment(in) + ADP + phosphate + H(+)
Rhea reaction RHEA:66168

Left side:
- [protein]-with a C-terminal TM segment (outside): GENERIC:16963; reactive part C-terminal proteinogenic amino-acid residue (CHEBI:90782)
- ATP [ATP(4−)]: CHEBI:30616; formula C10H12N5O13P3, charge -4; SMILES Nc1ncnc2c1ncn2[C@@H]1O[C@H](COP(=O)([O-])OP(=O)([O-])OP(=O)([O-])[O-])[C@@H](O)[C@H]1O
- H2O [water]: CHEBI:15377; formula H2O, charge 0; SMILES O
Right side:
- [protein]-with a C-terminal TM segment (inside): GENERIC:16963; reactive part C-terminal proteinogenic amino-acid residue (CHEBI:90782)
- ADP [ADP(3−)]: CHEBI:456216; formula C10H12N5O10P2, charge -3; SMILES Nc1ncnc2c1ncn2[C@@H]1O[C@H](COP(=O)([O-])OP(=O)([O-])[O-])[C@@H](O)[C@H]1O
- phosphate [hydrogenphosphate]: CHEBI:43474; formula HO4P, charge -2; SMILES O=P([O-])([O-])O
- H(+) [hydron]: CHEBI:15378; formula H, charge 1; SMILES [H+]
Reaction SMILES (left to right): *N[C@@H](*)C(=O)[O-].NC1=NC=NC2=C1N=CN2[C@@H]1O[C@H](COP(=O)([O-])OP(=O)([O-])OP(=O)([O-])[O-])[C@@H](O)[C@H]1O.[H]O[H]>>*N[C@@H](*)C(=O)[O-].NC1=NC=NC2=C1N=CN2[C@@H]1O[C@H](COP(=O)([O-])OP(=O)([O-])[O-])[C@@H](O)[C@H]1O.O=P([O-])([O-])O.[H+]
Status: approved, transport across a membrane, chemically balanced.
Gene Ontology function: GO:0140567 membrane protein dislocase activity
Comment: This reaction describes enzymes that dislocates tail-anchored proteins from membranes. So "out" here means "inside the membrane" and "in" means "cytosol".

Enzymes curated in Swiss-Prot (13 proteins, 9 organisms):
- Homo sapiens (Human): ATAD1, Outer mitochondrial transmembrane helix translocase (Q8NBU5; curator inference; PMID:24843043); ATP13A1, Endoplasmic reticulum transmembrane helix translocase (Q9HD20; experimental; PMID:32973005)
- Saccharomyces cerevisiae (strain ATCC 204508 / S288c) (Baker's yeast): MSP1, Outer mitochondrial transmembrane helix translocase (P28737; experimental; PMID:28712723, PMID:28906250, PMID:32541053); SPF1, Endoplasmic reticulum transmembrane helix translocase (P39986; experimental; PMID:32973005)
- Aspergillus fumigatus (strain ATCC MYA-4609 / CBS 101355 / FGSC A1100 / Af293) (Neosartorya fumigata): spfA, Endoplasmic reticulum transmembrane helix translocase spfA (Q4WYP6; by similarity)
- Bos taurus (Bovine): ATAD1, Outer mitochondrial transmembrane helix translocase (F6QV99; by similarity)
- Danio rerio (Zebrafish) (Brachydanio rerio): atad1b, Outer mitochondrial transmembrane helix translocase (Q503W7; by similarity); atad1a, Outer mitochondrial transmembrane helix translocase (Q7ZZ25; by similarity)
- Mus musculus (Mouse): Atad1, Outer mitochondrial transmembrane helix translocase (Q9D5T0; by similarity); Atp13a1, Endoplasmic reticulum transmembrane helix translocase (Q9EPE9; by similarity)
- Rattus norvegicus (Rat): Atad1, Outer mitochondrial transmembrane helix translocase (Q505J9; by similarity)
- Schizosaccharomyces pombe (strain 972 / ATCC 24843) (Fission yeast): cta4, Endoplasmic reticulum transmembrane helix translocase (O14072; by similarity)
- Xenopus tropicalis (Western clawed frog) (Silurana tropicalis): atad1, Outer mitochondrial transmembrane helix translocase (B4F6J6; by similarity)

Literature: PMID:32973005, PMID:28712723, PMID:24821790
